Mannose/Mannitol, Fructose and Sorbose/Sorbitol metabolism in an organism that the file does not name
Subsystem of OptFlux repository model iWV1314, a genome-scale metabolic model of an organism that the file does not name. It holds 30 reactions and 23 genes.

reaction | equation | compartment | EC | gene rule | PMID
Mannitol-1-phosphatase | H2O_H2O + D-mannitol 1-phosphate_C6H15O9P → phosphate_H3O4P + D-mannitol_C6H14O6 | cytosol | 3.1.3.22 | - | -
D-mannonate oxidoreductase | D-mannitol_C6H14O6 + NAD(+)_C21H27N7O14P2 ⇌ D-fructose_C6H12O6 + NADH_C21H29N7O14P2 | cytosol | 1.1.1.67 | AO090011000230 | -
Hexokinase | D-fructose_C6H12O6 + ATP_C10H16N5O13P3 → beta-D-fructofuranose 6-phosphate_C6H13O9P + ADP_C10H15N5O10P2 | cytosol | 2.7.1.1 | AO090003001508 | -
Mannose-6-phosphate isomerase | D-mannose 6-phosphate_C6H13O9P ⇌ beta-D-fructofuranose 6-phosphate_C6H13O9P | cytosol | 5.3.1.8 | AO090023000719 | -
Mannose-6-phosphate isomerase | D-mannose 6-phosphate_C6H13O9P ⇌ beta-D-fructofuranose 6-phosphate_C6H13O9P | cytosol | 5.3.1.8 | AO090012000554 | -
Mannose-6-phosphate isomerase | D-mannose 6-phosphate_C6H13O9P ⇌ beta-D-fructofuranose 6-phosphate_C6H13O9P | cytosol | 5.3.1.8 | AO090011000454 | -
6-phosphofructo-2-kinase | ATP_C10H16N5O13P3 + beta-D-fructofuranose 6-phosphate_C6H13O9P → D-fructose 2,6-bisphosphate_C6H14O12P2 + ADP_C10H15N5O10P2 | cytosol | 2.7.1.105 | AO090701000027 | -
Fructose-2,6-bisphosphatase | H2O_H2O + D-fructose 2,6-bisphosphate_C6H14O12P2 → phosphate_H3O4P + beta-D-fructofuranose 6-phosphate_C6H13O9P | cytosol | 3.1.3.46 | AO090005000444 | -
Mannitol-1-phosphate dehydrogenase | D-mannitol 1-phosphate_C6H15O9P + NAD(+)_C21H27N7O14P2 ⇌ NADH_C21H29N7O14P2 + beta-D-fructofuranose 6-phosphate_C6H13O9P | cytosol | 1.1.1.17 | AO090011000576 | -
6-phosphofructo-2-kinase | ATP_C10H16N5O13P3 + beta-D-fructofuranose 6-phosphate_C6H13O9P → D-fructose 2,6-bisphosphate_C6H14O12P2 + ADP_C10H15N5O10P2 | cytosol | 2.7.1.105 | AO090012000976 | -
D-Sorbitol dehydrogenase (acceptor) | NADH_C21H29N7O14P2 + L-sorbose_C6H12O6 → D-sorbitol_C6H14O6 + NAD(+)_C21H27N7O14P2 | cytosol | 1.1.99.21 | AO090001000619 | -
Sorbitol dehydrogenase | D-sorbitol_C6H14O6 + NAD(+)_C21H27N7O14P2 → D-fructose_C6H12O6 + NADH_C21H29N7O14P2 | cytosol | 1.1.1.14 | AO090701000411 | -
Hexokinase | D-fructose_C6H12O6 + ATP_C10H16N5O13P3 → beta-D-fructofuranose 6-phosphate_C6H13O9P + ADP_C10H15N5O10P2 | cytosol | 2.7.1.1 | AO090001000710 | -
Hexokinase | D-fructose_C6H12O6 + ATP_C10H16N5O13P3 → beta-D-fructofuranose 6-phosphate_C6H13O9P + ADP_C10H15N5O10P2 | cytosol | 2.7.1.1 | AO090005000083 | -
Hexokinase | D-fructose_C6H12O6 + ATP_C10H16N5O13P3 → beta-D-fructofuranose 6-phosphate_C6H13O9P + ADP_C10H15N5O10P2 | cytosol | 2.7.1.1 | AO090005000003 | -
Hexokinase | D-fructose_C6H12O6 + ATP_C10H16N5O13P3 → beta-D-fructofuranose 6-phosphate_C6H13O9P + ADP_C10H15N5O10P2 | cytosol | 2.7.1.1 | AO090012000259 | -
Sorbitol dehydrogenase | D-sorbitol_C6H14O6 + NAD(+)_C21H27N7O14P2 → D-fructose_C6H12O6 + NADH_C21H29N7O14P2 | cytosol | 1.1.1.14 | AO090038000631 | -
Sorbitol dehydrogenase | D-sorbitol_C6H14O6 + NAD(+)_C21H27N7O14P2 → D-fructose_C6H12O6 + NADH_C21H29N7O14P2 | cytosol | 1.1.1.14 | AO090020000647 | -
GDP-mannose pyrophosphorylase | GDP_C10H15N5O11P2 + D-mannose 1-phosphate_C6H13O9P ⇌ phosphate_H3O4P + GDP-mannose_C16H25N5O16P2 | cytosol | 2.7.7.22 | AO090003000189 | -
UDP-glucose glycoprotein glucosyltransferase | GDP-mannose_C16H25N5O16P2 → GDP_C10H15N5O11P2 + 1,4-beta-D-mannan | cytosol | 2.4.1.- | AO090011000515 | -
Endo-1,4-beta-mannosidase | 1,4-beta-D-mannan → D-mannose_C6H12O6 | cytosol | 3.2.1.78 | AO090038000444 | -
Hexokinase | D-mannose_C6H12O6 + ATP_C10H16N5O13P3 → D-mannose 6-phosphate_C6H13O9P + ADP_C10H15N5O10P2 | cytosol | 2.7.1.1 | AO090005000083 | -
Phosphomannomutase | D-mannose 1-phosphate_C6H13O9P ⇌ D-mannose 6-phosphate_C6H13O9P | cytosol | 5.4.2.8 | AO090003000030 | -
Hexokinase | D-mannose_C6H12O6 + ATP_C10H16N5O13P3 → D-mannose 6-phosphate_C6H13O9P + ADP_C10H15N5O10P2 | cytosol | 2.7.1.1 | AO090012000259 | -
Hexokinase | D-mannose_C6H12O6 + ATP_C10H16N5O13P3 → D-mannose 6-phosphate_C6H13O9P + ADP_C10H15N5O10P2 | cytosol | 2.7.1.1 | AO090005000003 | -
Hexokinase | D-mannose_C6H12O6 + ATP_C10H16N5O13P3 → D-mannose 6-phosphate_C6H13O9P + ADP_C10H15N5O10P2 | cytosol | 2.7.1.1 | AO090003001508 | -
Hexokinase | D-mannose_C6H12O6 + ATP_C10H16N5O13P3 → D-mannose 6-phosphate_C6H13O9P + ADP_C10H15N5O10P2 | cytosol | 2.7.1.1 | AO090001000710 | -
Endo-1,4-beta-mannosidase | 1,4-beta-D-mannan → D-mannose_C6H12O6 | cytosol | 3.2.1.78 | AO090010000122 | -
UDP-glucose glycoprotein glucosyltransferase | GDP-mannose_C16H25N5O16P2 → GDP_C10H15N5O11P2 + mannans_C6H10O5 | cytosol | 2.4.1.- | AO090011000515 | -
Mannose-1-phosphate guanylyltransferase | D-mannose 1-phosphate_C6H13O9P + GTP_C10H16N5O14P3 → GDP-mannose_C16H25N5O16P2 + diphosphate_H4O7P2 | cytosol | 2.7.7.13 | AO090003001069 | -